Ortholog: FHA domain-containing protein
KEGG ortholog K07169

Functional classification:
* KEGG Orthology (KO) > Not Included in Pathway or Brite > Unclassified: signaling and cellular processes > Signaling proteins

Cross-references:
* COG: COG3456
